Disease: Chromosome Xp21 deletion syndrome
KEGG disease H00552
Category: Chromosomal abnormality

Chromosome Xp21 deletion syndrome is an X-linked recessive defect characterized biochemically by hyperglycerolemia and glyceroluria. This disease is an Xp21 contiguous gene syndrome involving the glycerol kinase locus together with X-linked Addison disease (AHX) or Duchenne muscular dystrophy (DMD) loci or both.

Subgroups
- Glycerol kinase deficiency (GKD)
- X-linked Addison disease (AHX)
- Duchenne muscular dystrophy (DMD)

Classification
- Human diseases in ICD-11 classification > 20 Developmental anomalies > Chromosomal anomalies, excluding gene mutations > Sex chromosome anomalies > LD51  Structural anomalies of chromosome X, excluding Turner syndrome

Cross-references
- ICD-11: LD51
- MeSH: D000075262
- OMIM: 300679

References
- Sjarif DR et al. Isolated and contiguous glycerol kinase gene disorders: a review. J Inherit Metab Dis 23:529-47 (2000) doi:10.1023/A:1005660826652
- Klein RD et al. A multiplex assay for the detection and mapping of complex glycerol kinase deficiency. Clin Chem 52:1864-70 (2006) doi:10.1373/clinchem.2006.072397
- Rahib L et al. Glycerol kinase deficiency alters expression of genes involved in lipid metabolism, carbohydrate metabolism, and insulin signaling. Eur J Hum Genet 15:646-57 (2007) doi:10.1038/sj.ejhg.5201801
- Ropers HH and Hamel BC. X-linked mental retardation. Nat Rev Genet 6:46-57 (2005) doi:10.1038/nrg1501
